iECDH10B_1368: Nucleotide Salvage Pathway
Organism: Escherichia coli str. K-12 substr. DH10B
139 reactions and 76 genes.

1. 2',3'-cyclic-nucleotide phosphodiesterase (UMP) (periplasm), EC 3.1.4.16
   2',3'-Cyclic UMP + H2O -> 3 UMP + H+  (periplasm)
   Genes: cpdB
   Rhea 27879, 27881; KEGG R03538; MetaNetX MNXR94723

2. 3'-nucleotidase (UMP) (periplasm), EC 3.1.3.6
   3 UMP + H2O -> Phosphate + Uridine  (periplasm)
   Genes: cpdB
   Rhea 27891, 27890; KEGG R01877; MetaNetX MNXR94932

3. 2',3'-cyclic-nucleotide phosphodiesterase (CMP) (periplasm), EC 3.1.4.16
   2',3'-Cyclic CMP + H2O -> 3 CMP + H+  (periplasm)
   Genes: cpdB
   Rhea 27882, 27884; KEGG R03929; MetaNetX MNXR94724

4. 3'-nucleotidase (CMP) (periplasm), EC 3.1.3.6
   3 CMP + H2O -> Cytidine + Phosphate  (periplasm)
   Genes: cpdB
   Rhea 27895, 27897; KEGG R02370; MetaNetX MNXR94934

5. 2',3'-cyclic-nucleotide phosphodiesterase (AMP) (periplasm), EC 3.1.4.16
   2',3'-Cyclic AMP + H2O -> 3 AMP + H+  (periplasm)
   Genes: cpdB
   Rhea 27886, 27887; KEGG R03537; MetaNetX MNXR94722

6. 3'-nucleotidase (AMP) (periplasm), EC 3.1.3.6
   3 AMP + H2O -> Adenosine + Phosphate  (periplasm)
   Genes: cpdB
   Rhea 27901, 27899; KEGG R01562; MetaNetX MNXR94935

7. 2',3'-cyclic-nucleotide phosphodiesterase (GMP) (periplasm), EC 3.1.4.16
   2',3'-Cyclic GMP + H2O -> Guanosine 3 phosphate + H+  (periplasm)
   Genes: cpdB
   Rhea 27858, 27860; KEGG R05135; MetaNetX MNXR94725

8. 3'-nucleotidase (GMP) (periplasm), EC 3.1.3.6
   Guanosine 3 phosphate + H2O -> Guanosine + Phosphate  (periplasm)
   Genes: cpdB
   Rhea 27864, 27865; KEGG R02148; MetaNetX MNXR94936

9. Adenylate kinase, EC 2.7.4.3
   AMP + ATP <-> 2 ADP  (cytosol)
   Genes: adk
   Rhea 12975, 12973; KEGG R00127; MetaNetX MNXR95450

10. Adentylate kinase (GTP), EC 2.7.4.10, 2.7.4.4
   AMP + GTP <-> ADP + GDP  (cytosol)
   Genes: adk
   Rhea 29865, 29863; MetaNetX MNXR95452

11. Adenylate cyclase, EC 4.6.1.1
   ATP -> CAMP + Diphosphate  (cytosol)
   Genes: cyaA
   Rhea 15389, 15390; KEGG R00089; MetaNetX MNXR95444

12. 3',5'-cyclic-nucleotide phosphodiesterase, EC 3.1.4.53, 3.1.4.17
   CAMP + H2O -> AMP + H+  (cytosol)
   Genes: dos
   Rhea 25278, 25280; KEGG R00191; MetaNetX MNXR95886

13. ADPribose diphosphatase, EC 3.6.1.13
   ADPribose + H2O -> AMP + 2 H+ + Alpha-D-Ribose 5-phosphate  (cytosol)
   Genes: nudE or nudF
   MetaNetX MNXR95480

14. AMP nucleosidase, EC 3.2.2.4
   AMP + H2O -> Adenine + Alpha-D-Ribose 5-phosphate  (cytosol)
   Genes: amn
   MetaNetX MNXR95827

15. Adenine deaminase, EC 3.5.4.2
   Adenine + H2O + H+ -> Hypoxanthine + Ammonium  (cytosol)
   Genes: ade
   Rhea 23690, 23689; KEGG R01244; MetaNetX MNXR95443

16. Hypoxanthine dehydrogenase, EC 1.17.1.4
   H2O + Hypoxanthine + NAD+ -> H+ + NADH + Xanthine  (cytosol)
   Genes: xdhA and xdhB and xdhC
   Rhea 24671, 24672; KEGG R01768; MetaNetX MNXR100747

17. Purine-nucleoside phosphorylase (Xanthosine), EC 2.4.2.1, 2.4.2.-
   Phosphate + Xanthosine <-> Alpha-D-Ribose 1-phosphate + Xanthine  (cytosol)
   Genes: xapA
   Rhea 27639, 27638; KEGG R02297; MetaNetX MNXR103349

18. Purine-nucleoside phosphorylase (Adenosine), EC 2.4.2.1
   Adenosine + Phosphate <-> Adenine + Alpha-D-Ribose 1-phosphate  (cytosol)
   Genes: deoD
   Rhea 27644, 27645; KEGG R01561; MetaNetX MNXR103343

19. Adenine phosphoribosyltransferase, EC 2.4.2.8, 2.4.2.7
   Adenine + 5-Phospho-alpha-D-ribose 1-diphosphate -> AMP + Diphosphate  (cytosol)
   Genes: apt
   Rhea 16610, 16612; KEGG R00190; MetaNetX MNXR95482

20. Purine-nucleoside phosphorylase (Deoxyadenosine), EC 2.4.2.1
   Deoxyadenosine + Phosphate <-> 2-Deoxy-D-ribose 1-phosphate + Adenine  (cytosol)
   Genes: deoD
   Rhea 27743, 27742; KEGG R02557; MetaNetX MNXR103344

21. Deoxyuridine phosphorylase, EC 2.4.2.3, 2.4.2.1, 2.4.2.4, 2.4.2.2
   Deoxyuridine + Phosphate <-> 2-Deoxy-D-ribose 1-phosphate + Uracil  (cytosol)
   Genes: deoA or deoD
   Rhea 22825, 22824; KEGG R02484; MetaNetX MNXR97818

22. Purine-nucleoside phosphorylase (Deoxyguanosine), EC 2.4.2.1, 2.4.2.4
   Deoxyguanosine + Phosphate <-> 2-Deoxy-D-ribose 1-phosphate + Guanine  (cytosol)
   Genes: xapA or deoD
   Rhea 27741, 27738; KEGG R01969; MetaNetX MNXR103346

23. Purine-nucleoside phosphorylase (Deoxyinosine), EC 2.4.2.1, 2.4.2.4
   Deoxyinosine + Phosphate <-> 2-Deoxy-D-ribose 1-phosphate + Hypoxanthine  (cytosol)
   Genes: xapA or deoD
   Rhea 27750, 27751; KEGG R02748; MetaNetX MNXR103348

24. Thymidine phosphorylase, EC 2.4.2.4, 2.4.2.2
   Phosphate + Thymidine <-> 2-Deoxy-D-ribose 1-phosphate + Thymine  (cytosol)
   Genes: deoA
   Rhea 16040, 16038; KEGG R01570; MetaNetX MNXR104887

25. Hypoxanthine phosphoribosyltransferase (Hypoxanthine), EC 2.4.2.8
   Hypoxanthine + 5-Phospho-alpha-D-ribose 1-diphosphate -> IMP + Diphosphate  (cytosol)
   Genes: gpt or hpt
   Rhea 17976, 17974; KEGG R01132; MetaNetX MNXR100752

26. 5'-nucleotidase (IMP), EC 3.1.3.5, 3.1.3.99
   H2O + IMP -> Inosine + Phosphate  (cytosol)
   Genes: surE
   Rhea 27721, 27718; KEGG R01126; MetaNetX MNXR102030

27. Inosine hydrolase, EC 3.2.2.8, 3.2.2.2, 3.2.2.1
   H2O + Inosine -> Hypoxanthine + D-Ribose  (cytosol)
   Genes: rihC
   Rhea 16658, 16657; KEGG R01770; MetaNetX MNXR100844

28. Purine-nucleoside phosphorylase (Inosine), EC 2.4.2.15, 2.4.2.1
   Inosine + Phosphate <-> Hypoxanthine + Alpha-D-Ribose 1-phosphate  (cytosol)
   Genes: xapA or deoD
   Rhea 27649, 27647; KEGG R01863; MetaNetX MNXR103347

29. Purine-nucleoside phosphorylase (Guanosine), EC 2.4.2.15, 2.4.2.1
   Guanosine + Phosphate <-> Guanine + Alpha-D-Ribose 1-phosphate  (cytosol)
   Genes: xapA or deoD
   Rhea 13236, 13234; KEGG R02147; MetaNetX MNXR103345

30. Guanine deaminase, EC 3.5.4.3
   Guanine + H2O + H+ -> Ammonium + Xanthine  (cytosol)
   Genes: guaD
   Rhea 14665, 14667; KEGG R01676; MetaNetX MNXR100464

31. Xanthine dehydrogenase, EC 1.17.1.4
   H2O + NAD+ + Xanthine -> H+ + NADH + Urate  (cytosol)
   Genes: xdhA and xdhB and xdhC
   Rhea 16669, 16670; KEGG R02103; MetaNetX MNXR105225

32. Xanthine phosphoribosyltransferase, EC 2.4.2.8, 2.4.2.22
   5-Phospho-alpha-D-ribose 1-diphosphate + Xanthine -> Diphosphate + Xanthosine 5'-phosphate  (cytosol)
   Genes: gpt
   Rhea 10800, 10803; KEGG R02142; MetaNetX MNXR105243

33. 5'-nucleotidase (XMP), EC 3.1.3.5
   H2O + Xanthosine 5'-phosphate -> Phosphate + Xanthosine  (cytosol)
   Genes: surE
   Rhea 28532, 28530; KEGG R02719; MetaNetX MNXR102029

34. Xanthosine hydrolase, EC 3.2.2.1
   H2O + Xanthosine -> D-Ribose + Xanthine  (cytosol)
   Genes: rihC
   Rhea 27994, 27995; KEGG R02143; MetaNetX MNXR105245

35. Guanine phosphoribosyltransferase, EC 2.4.2.8, 2.4.2.7, 2.4.2.22
   Guanine + 5-Phospho-alpha-D-ribose 1-diphosphate -> GMP + Diphosphate  (cytosol)
   Genes: gpt or hpt
   Rhea 25427, 25426; KEGG R01229; MetaNetX MNXR100409

36. Guanylate kinase (GMP:ATP), EC 2.7.4.8
   ATP + GMP <-> ADP + GDP  (cytosol)
   Genes: gmk
   Rhea 20783, 20782; KEGG R00332; MetaNetX MNXR100144

37. 5'-nucleotidase (GMP), EC 3.1.3.5
   GMP + H2O -> Guanosine + Phosphate  (cytosol)
   Genes: surE
   Rhea 27715, 27716; KEGG R01227; MetaNetX MNXR100381

38. Guanosine kinase, EC 2.7.1.73
   ATP + Guanosine -> ADP + GMP + H+  (cytosol)
   Genes: gsk
   Rhea 27711, 27710; KEGG R01228; MetaNetX MNXR100432

39. Pyrimidine-nucleoside phosphorylase (uracil), EC 2.4.2.3, 2.4.2.2
   Phosphate + Uridine <-> Alpha-D-Ribose 1-phosphate + Uracil  (cytosol)
   Genes: udp
   Rhea 24391, 24388; KEGG R01876; MetaNetX MNXR103377

40. Dihydrouracil dehydrogenase (NAD), EC 1.3.1.1
   5,6-dihydrouracil + NAD+ <-> H+ + NADH + Uracil  (cytosol)
   Genes: yeiA and yeiT
   Rhea 20189, 20192; KEGG R00977; MetaNetX MNXR97816

41. Pyrimidine oxygenase
   H+ + NADH + O2 + Uracil -> NAD+ + Ureidoacrylate peracid  (cytosol)
   Genes: rutA and rutF
   MetaNetX MNXR103383

42. Peroxyureidoacrylate hydrolase, EC 3.5.1.110
   H2O + Ureidoacrylate peracid -> Carbamate + H+ + Peroxyaminoacrylate  (cytosol)
   Genes: rutB
   Rhea 31592, 31594; KEGG R09947; MetaNetX MNXR105143

43. Carbamate deaminase, EC 4.2.1.104, 3.5.1.110
   Carbamate + 2 H+ -> CO2 + Ammonium  (cytosol)
   Genes: none (spontaneous)
   Rhea 15652, 15651; KEGG R07316; MetaNetX MNXR96481

44. Peroxyaminoacrylate reductase
   NADH + Peroxyaminoacrylate -> 3-Aminoacrylate + H2O + NAD+  (cytosol)
   Genes: rutC
   MetaNetX MNXR103056

45. 3-aminoacrylate hydrolase, EC 3.5.1.-
   3-Aminoacrylate + H2O + H+ -> Malonate semialdehyde + Ammonium  (cytosol)
   Genes: rutD
   Rhea 34948, 34947; KEGG R09983; MetaNetX MNXR94854

46. Malonic semialdehyde reductase, EC 1.1.1.298, 1.1.1.-
   H+ + Malonate semialdehyde + NADPH -> 3-Hydroxypropanoate + NADP+  (cytosol)
   Genes: rutE or ydfG
   Rhea 26439, 26438; KEGG R09289; MetaNetX MNXR101737

47. Uracil phosphoribosyltransferase, EC 2.4.2.9
   5-Phospho-alpha-D-ribose 1-diphosphate + Uracil -> Diphosphate + UMP  (cytosol)
   Genes: upp
   Rhea 13018, 13019; KEGG R00966; MetaNetX MNXR105142

48. 5'-nucleotidase (UMP), EC 3.1.3.5
   H2O + UMP -> Phosphate + Uridine  (cytosol)
   Genes: surE or yjjG
   Rhea 29362, 29360; KEGG R00963; MetaNetX MNXR102032

49. Uridine kinase (GTP:Uridine), EC 2.7.1.48
   GTP + Uridine -> GDP + H+ + UMP  (cytosol)
   Genes: udk
   Rhea 27650, 27651; KEGG R00968; MetaNetX MNXR105163

50. UMP kinase, EC 2.7.4.4, 2.7.4.22, 2.7.4.14
   ATP + UMP <-> ADP + UDP  (cytosol)
   Genes: cmk or pyrH
   Rhea 24400, 24402; KEGG R00158; MetaNetX MNXR105118

51. Insosine kinase, EC 2.7.1.73
   ATP + Inosine -> ADP + H+ + IMP  (cytosol)
   Genes: gsk
   Rhea 21142, 21143; KEGG R01131; MetaNetX MNXR100845

52. Ap4A synthetase, EC 2.7.7
   2 ATP + H+ -> P1,P4-Bis(5'-adenosyl) tetraphosphate + Diphosphate  (cytosol)
   Genes: lysS
   Rhea 34936, 34935; MetaNetX MNXR95858

53. Ap4A hydrolase, EC 3.6.1.41
   P1,P4-Bis(5'-adenosyl) tetraphosphate + H2O -> 2 ADP + 2 H+  (cytosol)
   Genes: apaH
   Rhea 24254, 24253; KEGG R00125; MetaNetX MNXR95856

54. Ap5A hydrolase, EC 3.6.1.61
   P1,P5-Bis(5'-adenosyl) pentaphosphate + H2O -> ADP + ATP + 2 H+  (cytosol)
   Genes: apaH
   Rhea 30528, 30530; KEGG R09880; MetaNetX MNXR95859

55. CMP nucleosidase, EC 3.2.2.10
   CMP + H2O -> Cytosine + Alpha-D-Ribose 5-phosphate  (cytosol)
   MetaNetX MNXR96804

56. Cytidylate kinase (CMP), EC 2.7.4.25, 2.7.4.14
   ATP + CMP <-> ADP + CDP  (cytosol)
   Genes: cmk
   Rhea 11603, 11601; KEGG R00512; MetaNetX MNXR97047

57. Nucleoside-diphosphate kinase (ATP:CDP), EC 2.7.4.6
   ATP + CDP <-> ADP + CTP  (cytosol)
   Genes: ndk or adk
   Rhea 25240, 25239; KEGG R00570; MetaNetX MNXR101936

58. Nucleoside triphosphate pyrophosphorylase (ctp), EC 3.6.1.8, 3.6.1.9, 3.6.1.65
   CTP + H2O -> CMP + H+ + Diphosphate  (cytosol)
   Genes: nudG or mazG
   Rhea 27765, 27763; KEGG R00515; MetaNetX MNXR102053

59. Nucleoside-triphosphatase (CTP), EC 3.6.1.5, 3.6.1.15
   CTP + H2O -> CDP + H+ + Phosphate  (cytosol)
   Genes: rsgA
   Rhea 29389, 29387; KEGG R00569; MetaNetX MNXR102045

60. Ribonucleoside-diphosphate reductase (CDP), EC 1.17.4.1
   CDP + Reduced thioredoxin -> DCDP + H2O + Oxidized thioredoxin  (cytosol)
   Genes: ((nrdA and nrdB) and trxA) or ((nrdA and nrdB) and trxC)
   KEGG R02024; MetaNetX MNXR104064

61. Cytidylate kinase (dCMP), EC 2.7.4.13, 2.7.4.14, 2.7.4.25
   ATP + DCMP <-> ADP + DCDP  (cytosol)
   Genes: cmk
   Rhea 25096, 25094; KEGG R01665; MetaNetX MNXR97053

62. Nucleoside-diphosphate kinase (ATP:dCDP), EC 2.7.4.6
   ATP + DCDP <-> ADP + DCTP  (cytosol)
   Genes: adk or ndk
   Rhea 27678, 27681; KEGG R02326; MetaNetX MNXR101939

63. DCTP deaminase, EC 3.5.4.13
   DCTP + H2O + H+ -> DUTP + Ammonium  (cytosol)
   Genes: dcd
   Rhea 22683, 22681; KEGG R02325; MetaNetX MNXR97201

64. DUTP diphosphatase, EC 3.6.1.-, 3.6.1.23, 3.6.1.9
   DUTP + H2O -> DUMP + H+ + Diphosphate  (cytosol)
   Genes: dut or yfaO
   Rhea 10251, 10249; KEGG R02100; MetaNetX MNXR97822

65. 5'-nucleotidase (dUMP), EC 3.1.3.5, 3.1.3.89
   DUMP + H2O -> Deoxyuridine + Phosphate  (cytosol)
   Genes: yfbR or surE or yjjG
   Rhea 29358, 29355; KEGG R02102; MetaNetX MNXR102028

66. Deoxyuridine kinase (ATP:Deoxyuridine), EC 2.7.1.145, 2.7.1.21
   ATP + Deoxyuridine -> ADP + DUMP + H+  (cytosol)
   Genes: tdk
   Rhea 28209, 28206; KEGG R02099; MetaNetX MNXR97817

67. Thymidylate synthase, EC 2.1.1.45
   DUMP + 5,10-Methylenetetrahydrofolate -> 7,8-Dihydrofolate + DTMP  (cytosol)
   Genes: thyA
   Rhea 12106, 12104; KEGG R02101; MetaNetX MNXR104889

68. DTMP kinase, EC 2.7.4.13, 2.7.4.12, 2.7.4.9
   ATP + DTMP <-> ADP + DTDP  (cytosol)
   Genes: tmk
   Rhea 13520, 13518; KEGG R02094; MetaNetX MNXR97804

69. Nucleoside-diphosphate kinase (ATP:dTDP), EC 2.7.4.6
   ATP + DTDP <-> ADP + DTTP  (cytosol)
   Genes: adk or ndk
   Rhea 27682, 27684; KEGG R02093; MetaNetX MNXR101937

70. Nucleoside triphosphate pyrophosphorylase (dttp), EC 3.6.1.19, 3.6.1.9
   DTTP + H2O -> DTMP + H+ + Diphosphate  (cytosol)
   Genes: mazG or yfaO
   Rhea 28537, 28534; KEGG R11323; MetaNetX MNXR97809

71. 5'-nucleotidase (dTMP), EC 3.1.3.35, 3.1.3.89, 3.1.3.5
   DTMP + H2O -> Phosphate + Thymidine  (cytosol)
   Genes: yfbR or surE or yjjG
   Rhea 11081, 11083; KEGG R01569; MetaNetX MNXR102035

72. Thymidine kinase (ATP:thymidine), EC 2.7.1.145, 2.7.1.21
   ATP + Thymidine -> ADP + DTMP + H+  (cytosol)
   Genes: tdk
   Rhea 19130, 19132; KEGG R01567; MetaNetX MNXR104885

73. Uridylate kinase (dUMP), EC 2.7.4.13, 2.7.4.4, 2.7.4.9
   ATP + DUMP <-> ADP + DUDP  (cytosol)
   Genes: pyrH
   Rhea 30658, 30655; KEGG R02098; MetaNetX MNXR105160

74. Nucleoside-diphosphate kinase (ATP:dUDP), EC 2.7.4.6
   ATP + DUDP <-> ADP + DUTP  (cytosol)
   Genes: ndk or adk
   Rhea 28584, 28583; KEGG R02331; MetaNetX MNXR101938

75. Nucleoside triphosphate pyrophosphorylase (dctp), EC 3.6.1.9, 3.6.1.12, 3.6.1.65
   DCTP + H2O -> DCMP + H+ + Diphosphate  (cytosol)
   Genes: mazG or yfaO or nudG
   Rhea 22637, 22636; KEGG R01668; MetaNetX MNXR97203

76. 5'-nucleotidase (dCMP), EC 3.1.3.5, 3.1.3.89
   DCMP + H2O -> Deoxycytidine + Phosphate  (cytosol)
   Genes: surE or yfbR
   Rhea 29364, 29365; KEGG R01664; MetaNetX MNXR102033

77. Deoxycytidine deaminase, EC 3.5.4.5
   Deoxycytidine + H2O + H+ -> Deoxyuridine + Ammonium  (cytosol)
   Genes: cdd
   Rhea 13436, 13434; KEGG R02485; MetaNetX MNXR97207

78. Ribonucleoside-diphosphate reductase (CDP) (glutaredoxin)
   CDP + Glutaredoxin (reduced) -> DCDP + Glutaredoxin (oxidized) + H2O  (cytosol)
   Genes: (grxA and (nrdE and nrdF)) or (grxC and (nrdE and nrdF)) or (grxD and (nrdE and nrdF)) or (grxB and (nrdE and nrdF))
   MetaNetX MNXR104065

79. Ribonucleoside-triphosphate reductase (CTP) (flavodoxin)
   CTP + 2 Flavodoxin reduced + 2 H+ -> DCTP + 2 Flavodoxin semi oxidized + H2O  (cytosol)
   Genes: (fldA and fpr and nrdD and nrdG) or (fldB and fpr and nrdD and nrdG) or (fldA and nrdD) or (fldB and nrdD)
   MetaNetX MNXR104078

80. ATP amine hydrolysis (spontaneous), EC 3.5.4.17, 3.5.4.18
   ATP + H2O + H+ -> ITP + Ammonium  (cytosol)
   Genes: none (spontaneous)
   Rhea 13038, 13040; KEGG R00088; MetaNetX MNXR96130

81. Adentylate kinase (ITP)
   AMP + ITP <-> ADP + IDP  (cytosol)
   Genes: adk
   Rhea 29868, 29870; MetaNetX MNXR95453

82. Nucleoside triphosphate pyrophosphorylase (itp), EC 3.6.1.8, 3.6.1.-, 3.6.1.9
   H2O + ITP -> H+ + IMP + Diphosphate  (cytosol)
   Genes: yggV
   Rhea 29399, 29402; KEGG R00720; MetaNetX MNXR102056

83. Nucleoside-triphosphatase (ITP), EC 3.6.1.5
   H2O + ITP -> H+ + IDP + Phosphate  (cytosol)
   Genes: rsgA or yjjX
   Rhea 28331, 28332; KEGG R00719; MetaNetX MNXR100892

84. Gp4G hydrolase
   P1,P4-Bis(5'-guanosyl) tetraphosphate + H2O -> 2 GDP + 2 H+  (cytosol)
   Genes: apaH
   Rhea 30204, 30205; MetaNetX MNXR100398

85. GTP amine hydrolysis (spontaneous)
   GTP + H2O + H+ -> Ammonium + XTP  (cytosol)
   Genes: none (spontaneous)
   MetaNetX MNXR100459

86. Nucleoside-triphosphatase (XTP), EC 3.6.1
   H2O + XTP -> H+ + Phosphate + XDP  (cytosol)
   Genes: yjjX
   Rhea 28406, 28409; MetaNetX MNXR102041

87. Nucleoside triphosphate pyrophosphorylase (xtp), EC 3.6.1.66, 3.6.1.-
   H2O + XTP -> H+ + Diphosphate + Xanthosine 5'-phosphate  (cytosol)
   Genes: yggV
   Rhea 28613, 28610; KEGG R02720; MetaNetX MNXR102051

88. Guanylate cyclase, EC 4.6.1.2, 4.6.1.1
   GTP -> 3',5'-Cyclic GMP + Diphosphate  (cytosol)
   Rhea 13668, 13667; KEGG R00434; MetaNetX MNXR100463

89. 3',5'-cyclic-nucleotide phosphodiesterase, EC 3.1.4.35, 3.1.4.17
   3',5'-Cyclic GMP + H2O -> GMP + H+  (cytosol)
   Genes: dos
   Rhea 16957, 16958; KEGG R01234; MetaNetX MNXR100078

90. Nucleoside-diphosphate kinase (ATP:GDP), EC 2.7.4.6
   ATP + GDP <-> ADP + GTP  (cytosol)
   Genes: adk or ndk
   Rhea 27689, 27686; KEGG R00330; MetaNetX MNXR96119

91. Nucleoside-diphosphate kinase (ATP:UDP), EC 2.7.4.6
   ATP + UDP <-> ADP + UTP  (cytosol)
   Genes: adk or ndk
   Rhea 25101, 25098; KEGG R00156; MetaNetX MNXR101935

92. Nucleoside triphosphate pyrophosphorylase (utp), EC 3.6.1.8, 3.6.1.9
   H2O + UTP -> H+ + Diphosphate + UMP  (cytosol)
   Genes: mazG
   Rhea 29397, 29398; KEGG R00662; MetaNetX MNXR102055

93. Ribonucleoside-triphosphate reductase (UTP) (flavodoxin)
   2 Flavodoxin reduced + 2 H+ + UTP -> DUTP + 2 Flavodoxin semi oxidized + H2O  (cytosol)
   Genes: (fldA and fpr and nrdD and nrdG) or (fldB and fpr and nrdD and nrdG) or (fldA and nrdD) or (fldB and nrdD)
   MetaNetX MNXR104081

94. Nucleoside triphosphate pyrophosphorylase (gtp), EC 3.6.1.8, 3.6.1.-, 3.6.1.9
   GTP + H2O -> GMP + H+ + Diphosphate  (cytosol)
   Genes: mutT or mazG
   Rhea 29391, 29392; KEGG R00426; MetaNetX MNXR102052

95. Nucleoside triphosphate pyrophosphorylase (atp), EC 3.6.1.8, 3.6.1.9
   ATP + H2O -> AMP + H+ + Diphosphate  (cytosol)
   Genes: mazG
   Rhea 14248, 14247; KEGG R00087; MetaNetX MNXR102054

96. Nucleoside triphosphate tripolyhydrolase
   GTP + H2O -> Guanosine + Inorganic triphosphate  (cytosol)
   Genes: dgt
   Rhea 30562, 30559; MetaNetX MNXR102058

97. 5'-nucleotidase (XMP), EC 3.1.3.5
   H2O + Xanthosine 5'-phosphate -> Phosphate + Xanthosine  (periplasm)
   Genes: ushA or aphA
   Rhea 28532, 28530; KEGG R02719; MetaNetX MNXR102029

98. 5'-nucleotidase (IMP), EC 3.1.3.5, 3.1.3.99
   H2O + IMP -> Inosine + Phosphate  (periplasm)
   Genes: ushA or aphA
   Rhea 27721, 27718; KEGG R01126; MetaNetX MNXR102030

99. 5'-nucleotidase (dIMP) (periplasm)
   DIMP C10H12N4O7P + H2O -> Deoxyinosine + Phosphate  (periplasm)
   Genes: ushA or aphA
   Rhea 29386, 29384; MetaNetX MNXR102031

100. 5'-nucleotidase (dUMP), EC 3.1.3.5, 3.1.3.89
   DUMP + H2O -> Deoxyuridine + Phosphate  (periplasm)
   Genes: ushA or aphA
   Rhea 29358, 29355; KEGG R02102; MetaNetX MNXR102028

101. 5'-nucleotidase (UMP), EC 3.1.3.5
   H2O + UMP -> Phosphate + Uridine  (periplasm)
   Genes: ushA or aphA
   Rhea 29362, 29360; KEGG R00963; MetaNetX MNXR102032

102. 5'-nucleotidase (dCMP), EC 3.1.3.5, 3.1.3.89
   DCMP + H2O -> Deoxycytidine + Phosphate  (periplasm)
   Genes: ushA or aphA
   Rhea 29364, 29365; KEGG R01664; MetaNetX MNXR102033

103. 5'-nucleotidase (CMP), EC 3.1.3.5, 3.1.3.91
   CMP + H2O -> Cytidine + Phosphate  (cytosol)
   Genes: surE
   Rhea 29370, 29368; KEGG R00511; MetaNetX MNXR102034

104. Cytidine deaminase, EC 3.5.4.5
   Cytidine + H2O + H+ -> Ammonium + Uridine  (cytosol)
   Genes: cdd
   Rhea 16069, 16070; KEGG R01878; MetaNetX MNXR97039

105. Cytidine kinase (GTP), EC 2.7.1.48, 2.7.1.213
   Cytidine + GTP -> CMP + GDP + H+  (cytosol)
   Genes: udk
   Rhea 28165, 28164; KEGG R00517; MetaNetX MNXR97042

106. 5'-nucleotidase (CMP), EC 3.1.3.5, 3.1.3.91
   CMP + H2O -> Cytidine + Phosphate  (periplasm)
   Genes: ushA or aphA
   Rhea 29370, 29368; KEGG R00511; MetaNetX MNXR102034

107. 5'-nucleotidase (dTMP), EC 3.1.3.35, 3.1.3.89, 3.1.3.5
   DTMP + H2O -> Phosphate + Thymidine  (periplasm)
   Genes: ushA or aphA
   Rhea 11081, 11083; KEGG R01569; MetaNetX MNXR102035

108. 5'-nucleotidase (dAMP), EC 3.1.3.5, 3.1.3.89
   DAMP + H2O -> Deoxyadenosine + Phosphate  (periplasm)
   Genes: ushA or aphA
   Rhea 29371, 29374; KEGG R02088; MetaNetX MNXR102036

109. 5'-nucleotidase (AMP), EC 3.1.3.5
   AMP + H2O -> Adenosine + Phosphate  (cytosol)
   Genes: surE
   Rhea 29376, 29378; KEGG R00183; MetaNetX MNXR102037

110. Adenosine deaminase, EC 3.5.4.4
   Adenosine + H2O + H+ -> Inosine + Ammonium  (cytosol)
   Genes: add
   Rhea 24411, 24408; KEGG R01560; MetaNetX MNXR95432

111. Adenosine kinase, EC 2.7.1.74, 2.7.1.20
   Adenosine + ATP -> ADP + AMP + H+  (cytosol)
   Genes: adk
   Rhea 20827, 20824; KEGG R00185; MetaNetX MNXR95456

112. 5'-nucleotidase (AMP), EC 3.1.3.5
   AMP + H2O -> Adenosine + Phosphate  (periplasm)
   Genes: ushA or aphA
   Rhea 29376, 29378; KEGG R00183; MetaNetX MNXR102037

113. 5'-nucleotidase (dGMP), EC 3.1.3.5, 3.1.3.89
   DGMP + H2O -> Deoxyguanosine + Phosphate  (periplasm)
   Genes: ushA or aphA
   Rhea 29382, 29380; KEGG R01968; MetaNetX MNXR102038

114. 5'-nucleotidase (GMP), EC 3.1.3.5
   GMP + H2O -> Guanosine + Phosphate  (periplasm)
   Genes: ushA or aphA
   Rhea 27715, 27716; KEGG R01227; MetaNetX MNXR100381

115. Nucleoside-triphosphatase (GTP), EC 3.6.1.5, 3.6.5.5, 3.6.1.15, 3.6.5.3, 3.6.5.1, 3.6.5.2, 3.6.5.6, 3.6.5.4
   GTP + H2O -> GDP + H+ + Phosphate  (cytosol)
   Genes: rsgA
   Rhea 19669, 19671; KEGG R00335; MetaNetX MNXR102043

116. Nucleoside-triphosphatase (GTP) (periplasm), EC 3.6.1.5, 3.6.5.5, 3.6.1.15, 3.6.5.3, 3.6.5.1, 3.6.5.2, 3.6.5.6, 3.6.5.4
   GTP + H2O -> GDP + H+ + Phosphate  (periplasm)
   Genes: appA
   Rhea 19669, 19671; KEGG R00335; MetaNetX MNXR102043

117. Ribonucleoside-diphosphate reductase (ADP), EC 1.17.4.1
   ADP + Reduced thioredoxin -> DADP + H2O + Oxidized thioredoxin  (cytosol)
   Genes: ((nrdA and nrdB) and trxC) or ((nrdA and nrdB) and trxA)
   KEGG R02017; MetaNetX MNXR104060

118. Deoxyadenylate kinase, EC 2.7.4.11, 2.7.4.13, 2.7.4.3
   ATP + DAMP <-> ADP + DADP  (cytosol)
   Genes: adk
   Rhea 23100, 23103; KEGG R01547; MetaNetX MNXR96117

119. Nucleoside-diphosphate kinase (ATP:dADP), EC 2.7.4.6
   ATP + DADP <-> ADP + DATP  (cytosol)
   Genes: adk or ndk
   Rhea 27675, 27674; KEGG R01137; MetaNetX MNXR101940

120. DATP amine hydrolysis (spontaneous)
   DATP + H2O + H+ -> DITP(4-) + Ammonium  (cytosol)
   Genes: none (spontaneous)
   MetaNetX MNXR97174

121. Nucleoside-triphosphatase (dITP)
   DITP(4-) + H2O -> DIDP; 2'-deoxyinosine-5'-diphosphate(3-) + H+ + Phosphate  (cytosol)
   Genes: yjjX
   Rhea 30862, 30860; MetaNetX MNXR102040

122. Nucleoside triphosphate pyrophosphorylase (ditp), EC 3.6.1.66, 3.6.1.-
   DITP(4-) + H2O -> DIMP C10H12N4O7P + H+ + Diphosphate  (cytosol)
   Genes: yggV
   Rhea 28343, 28342; KEGG R03531; MetaNetX MNXR102050

123. 5'-nucleotidase (dIMP)
   DIMP C10H12N4O7P + H2O -> Deoxyinosine + Phosphate  (cytosol)
   Genes: yfbR or surE
   Rhea 29386, 29384; MetaNetX MNXR102031

124. Nucleoside triphosphate pyrophosphorylase (datp), EC 3.6.1.19, 3.6.1.9
   DATP + H2O -> DAMP + H+ + Diphosphate  (cytosol)
   Genes: mazG or nudB
   Rhea 28336, 28337; MetaNetX MNXR97173

125. 5'-nucleotidase (dAMP), EC 3.1.3.5, 3.1.3.89
   DAMP + H2O -> Deoxyadenosine + Phosphate  (cytosol)
   Genes: yfbR or surE
   Rhea 29371, 29374; KEGG R02088; MetaNetX MNXR102036

126. Deoxyadenosine deaminase, EC 3.5.4.4
   Deoxyadenosine + H2O + H+ -> Deoxyinosine + Ammonium  (cytosol)
   Genes: add
   Rhea 28193, 28190; KEGG R02556; MetaNetX MNXR97076

127. Ribonucleoside-diphosphate reductase (ADP) (glutaredoxin)
   ADP + Glutaredoxin (reduced) -> DADP + Glutaredoxin (oxidized) + H2O  (cytosol)
   Genes: (grxB and (nrdE and nrdF)) or (grxC and (nrdE and nrdF)) or (grxD and (nrdE and nrdF)) or (grxA and (nrdE and nrdF))
   MetaNetX MNXR104061

128. Ribonucleoside-diphosphate reductase (GDP), EC 1.17.4.1
   GDP + Reduced thioredoxin -> DGDP + H2O + Oxidized thioredoxin  (cytosol)
   Genes: ((nrdA and nrdB) and trxA) or ((nrdA and nrdB) and trxC)
   KEGG R02019; MetaNetX MNXR104062

129. Deoxyguanylate kinase (dGMP:ATP), EC 2.7.4.13, 2.7.4.12, 2.7.4.8
   ATP + DGMP <-> ADP + DGDP  (cytosol)
   Genes: gmk
   Rhea 12697, 12699; KEGG R02090; MetaNetX MNXR97320

130. Nucleoside-diphosphate kinase (ATP:dGDP), EC 2.7.4.6
   ATP + DGDP <-> ADP + DGTP  (cytosol)
   Genes: adk or ndk
   Rhea 27692, 27690; KEGG R01857; MetaNetX MNXR96118

131. Nucleoside triphosphate tripolyhydrolase, EC 3.1.5.1
   DGTP + H2O -> Deoxyguanosine + Inorganic triphosphate  (cytosol)
   Genes: dgt
   Rhea 15196, 15195; KEGG R01856; MetaNetX MNXR102057

132. Nucleoside triphosphate pyrophosphorylase (dgtp), EC 3.6.1.-, 3.6.1.19, 3.6.1.9
   DGTP + H2O -> DGMP + H+ + Diphosphate  (cytosol)
   Genes: mutT or mazG
   Rhea 28364, 28363; KEGG R01855; MetaNetX MNXR102049

133. 5'-nucleotidase (dGMP), EC 3.1.3.5, 3.1.3.89
   DGMP + H2O -> Deoxyguanosine + Phosphate  (cytosol)
   Genes: yfbR or surE
   Rhea 29382, 29380; KEGG R01968; MetaNetX MNXR102038

134. Ribonucleoside-diphosphate reductase (GDP) (glutaredoxin)
   GDP + Glutaredoxin (reduced) -> DGDP + Glutaredoxin (oxidized) + H2O  (cytosol)
   Genes: (grxA and (nrdE and nrdF)) or (grxC and (nrdE and nrdF)) or (grxB and (nrdE and nrdF)) or (grxD and (nrdE and nrdF))
   MetaNetX MNXR104063

135. Ribonucleoside-diphosphate reductase (UDP), EC 1.17.4.1
   Reduced thioredoxin + UDP -> DUDP + H2O + Oxidized thioredoxin  (cytosol)
   Genes: ((nrdA and nrdB) and trxA) or ((nrdA and nrdB) and trxC)
   KEGG R02018; MetaNetX MNXR104066

136. Ribonucleoside-diphosphate reductase (UDP) (glutaredoxin)
   Glutaredoxin (reduced) + UDP -> DUDP + Glutaredoxin (oxidized) + H2O  (cytosol)
   Genes: (grxA and (nrdE and nrdF)) or (grxB and (nrdE and nrdF)) or (grxC and (nrdE and nrdF)) or (grxD and (nrdE and nrdF))
   MetaNetX MNXR104067

137. Ribonucleoside-triphosphate reductase (ATP) (flavodoxin)
   ATP + 2 Flavodoxin reduced + 2 H+ -> DATP + 2 Flavodoxin semi oxidized + H2O  (cytosol)
   Genes: (fldA and fpr and nrdD and nrdG) or (fldB and fpr and nrdD and nrdG) or (fldA and nrdD) or (fldB and nrdD)
   MetaNetX MNXR104072

138. Ribonucleoside-triphosphate reductase (GTP) (flavodoxin)
   2 Flavodoxin reduced + GTP + 2 H+ -> DGTP + 2 Flavodoxin semi oxidized + H2O  (cytosol)
   Genes: (fldA and fpr and nrdD and nrdG) or (fldB and fpr and nrdD and nrdG) or (fldA and nrdD) or (fldB and nrdD)
   MetaNetX MNXR104075

139. Nicotinate-nucleotide adenylyltransferase, EC 2.7.7.18, 2.7.7.1
   ATP + H+ + Nicotinate D-ribonucleotide <-> Deamino-NAD+ + Diphosphate  (cytosol)
   Genes: nadD
   Rhea 22863, 22861; KEGG R03005; MetaNetX MNXR101978

Genes: cpdB, rutD, add, ade, adk, cyaA, nudE, nudF, apt, amn, apaH, lysS, cdd, udk, cmk, dcd, gmk, tmk, yeiA, yeiT, tdk, deoA, deoD, dut, yfaO, gsk, guaD, gpt, hpt, xdhA, xdhB, xdhC, rihC, ndk, rutE, ydfG, mutT, mazG, nudG, nudB, yggV, dgt, yfbR, surE, yjjG, ushA, aphA, rsgA, yjjX, appA, dos, rutC, xapA, nrdA, nrdB, trxC, trxA, grxB, nrdE, nrdF, grxC, grxD, grxA, fldA, fpr, nrdD, nrdG, fldB, udp, rutA, rutF, nadD, thyA, pyrH, upp, rutB